Mitochondrial signal for the control of plant growth
SnRK1 Kinase and the NAC Transcription Factor SOG1 Are Components of a Novel Signaling Pathway Mediating the Low Energy Response Triggered by ATP Depletion. Hidefumi Hamasaki, et al. Front Plant Sci. 2019;10:503. PMC6523062, F8

Mitochondrial signal for the control of plant growth. Mitochondrial activity is transduced through SnRK1 and SOG1 to control plant growth. A low level of ATP caused by dysfunction or inhibition of the mitochondria will be sensed by SnRK1 and trigger interaction with SOG1, a NAC-type transcription factor. This “ATP switch” will then cause phosphorylation of the SOG1 protein leading to its activation. Next, expression of cell-cycle related genes (CYCA3s or CYCD3;3) are increased to suppress plant cell growth. Therefore, as a result, low mitochondrial activity causes suppression of plant cell growth using ATP as the signal.
